Organism: Clostridium kluyveri (strain ATCC 8527 / DSM 555 / NBRC 12016 / NCIMB 10680 / K1)

Sub-pathway: L-tryptophan from chorismate
Step 2 of 5: Anthranilate phosphoribosyltransferase, gene trpD (CKL_1276), UniProt A5N7N7, EC 2.4.2.18
  N-(5-phospho-beta-D-ribosyl)anthranilate + diphosphate = 5-phospho-alpha-D-ribose 1-diphosphate + anthranilate [RHEA:11768]
  Cofactors: Mg(2+)
  Function: Catalyzes the transfer of the phosphoribosyl group of 5-phosphorylribose-1-pyrophosphate (PRPP) to anthranilate to yield N-(5'-phosphoribosyl)-anthranilate (PRA).
  Evidence for the pathway: by sequence model
Step 3 of 5: N-(5'-phosphoribosyl)anthranilate isomerase, gene trpF (CKL_1278), UniProt A5N7N9, EC 5.3.1.24
  N-(5-phospho-beta-D-ribosyl)anthranilate = 1-(2-carboxyphenylamino)-1-deoxy-D-ribulose 5-phosphate [RHEA:21540]
  Evidence for the pathway: by sequence model
Step 4 of 5: Indole-3-glycerol phosphate synthase, gene trpC (CKL_1277), UniProt A5N7N8, EC 4.1.1.48
  1-(2-carboxyphenylamino)-1-deoxy-D-ribulose 5-phosphate + H(+) = (1S,2R)-1-C-(indol-3-yl)glycerol 3-phosphate + CO2 + H2O [RHEA:23476]
  Evidence for the pathway: by sequence model
Step 5 of 5: Tryptophan synthase alpha chain, gene trpA (CKL_1280), UniProt A5N7P1, EC 4.2.1.20
  (1S,2R)-1-C-(indol-3-yl)glycerol 3-phosphate + L-serine = D-glyceraldehyde 3-phosphate + L-tryptophan + H2O [RHEA:10532]
  Function: The alpha subunit is responsible for the aldol cleavage of indoleglycerol phosphate to indole and glyceraldehyde 3-phosphate.
  Evidence for the pathway: by sequence model
Step 5 of 5: Tryptophan synthase beta chain, gene trpB (CKL_1279), UniProt A5N7P0, EC 4.2.1.20
  (1S,2R)-1-C-(indol-3-yl)glycerol 3-phosphate + L-serine = D-glyceraldehyde 3-phosphate + L-tryptophan + H2O [RHEA:10532]
  Cofactors: pyridoxal 5'-phosphate
  Evidence for the pathway: by sequence model

Pathway: L-tryptophan biosynthesis (amino-acid biosynthesis) in Clostridium kluyveri (strain ATCC 8527 / DSM 555 / NBRC 12016 / NCIMB 10680 / K1).
